# 3'-5' exonuclease
KEGG ortholog K07501
